MNXR143350: RE3518

Reaction: (5Z,9E,14Z)-(8xi,11R,12S)-11,12-Epoxy-8-hydroxyicosa-5,9,14-trienoic acid (MNXM1106147) + O2 (MNXM735438) + NADPH (MNXM738702) = 20-OH-hepoxilin A3 (MNXM164165) + NADP(+) (MNXM5) + H2O (WATER)
Mass and charge balanced.
Compounds:
- (5Z,9E,14Z)-(8xi,11R,12S)-11,12-Epoxy-8-hydroxyicosa-5,9,14-trienoic acid (MNXM1106147; keggC:C04849), C20H32O4, charge 0, SMILES CCCCC/C=C\CC1O[C@H]1/C=C/C(O)C/C=C\CCCC(=O)O
- O2 (MNXM735438; chebi:15379), O2, charge 0, SMILES O=O
- NADPH (MNXM738702; chebi:57783), C21H26N7O17P3, charge -4, SMILES NC(=O)C1=CN([C@@H]2O[C@H](COP(=O)([O-])OP(=O)([O-])OC[C@H]3O[C@@H](N4C=NC5=C4N=CN=C5N)[C@H](OP(=O)([O-])[O-])[C@@H]3O)[C@@H](O)[C@H]2O)C=CC1
- 20-OH-hepoxilin A3 (MNXM164165; biggM:CE6248), C20H31O5, charge -1, SMILES O=C([O-])CCCC=CC[C@@H](O)C=CC1O[C@H]1CC=CCCCCCO
- NADP(+) (MNXM5; chebi:58349), C21H25N7O17P3, charge -3, SMILES NC(=O)C1=CC=C[N+]([C@@H]2O[C@H](COP(=O)([O-])OP(=O)([O-])OC[C@H]3O[C@@H](N4C=NC5=C4N=CN=C5N)[C@H](OP(=O)([O-])[O-])[C@@H]3O)[C@@H](O)[C@H]2O)=C1
- H2O (WATER; mnx:WATER), H2O, charge 0, SMILES [H]O[H]

The same reaction in each source database:
- BiGG RE3518C (RE3518): H2O H2O + Nicotinamide adenine dinucleotide phosphate + 20-OH-hepoxilin A3 = H+ + Nicotinamide adenine dinucleotide phosphate - reduced + O2 O2 + (5Z,9E,14Z)-(8xi,11R,12S)-11,12-epoxy-8-hydroxyicosa-5,9,14-trienoate
- BiGG RE3518R (RE3518): H2O H2O + Nicotinamide adenine dinucleotide phosphate + 20-OH-hepoxilin A3 = H+ + Nicotinamide adenine dinucleotide phosphate - reduced + O2 O2 + (5Z,9E,14Z)-(8xi,11R,12S)-11,12-epoxy-8-hydroxyicosa-5,9,14-trienoate
